DIBOA-glucoside biosynthesis

Organisms with evidence: Thermococcus kodakarensis, Zea mays, Thermotoga maritima, Escherichia coli str. K-12 substr. MG1655
Source: MetaCyc

Reactions in order:
1. (1S,2R)-1-C-(indol-3-yl)glycerol 3-phosphate <=> indole + D-glyceraldehyde 3-phosphate (EC 4.1.2.8; RXN0-2381)
   enzyme: tryptophan synthase subunit α [Thermococcus kodakarensis], encoded by trpA (TK0258)
   enzyme: indole-3-glycerol phosphate lyase [Zea mays], encoded by Bx1 (P42390)
   enzyme: Indole-3-glycerol phosphate lyase [Zea mays], encoded by Igl (Q9FQ77)
   enzyme: indoleglycerol phosphate aldolase [Thermotoga maritima], encoded by trpA (TM_0137); located in cytosol
   enzyme: indoleglycerol phosphate aldolase [Escherichia coli], encoded by trpA (b1260); inhibited by indolepropanol phosphate (competitive); located in cytosol
2. indole + oxygen + a reduced [NADPH-hemoprotein reductase] => indolin-2-one + an oxidized [NADPH-hemoprotein reductase] + H2O (EC 1.14.14.153; RXN-6681)
   enzyme: indole monooxygenase [Zea mays], encoded by Bx2 (Q43257)
3. indolin-2-one + oxygen + a reduced [NADPH-hemoprotein reductase] => 3-hydroxyindolin-2-one + an oxidized [NADPH-hemoprotein reductase] + H2O (EC 1.14.14.157; RXN-6682)
   enzyme: indolin-2-one monooxygenase [Zea mays], encoded by Bx3 (Q43255)
4. 3-hydroxyindolin-2-one + oxygen + a reduced [NADPH-hemoprotein reductase] => HBOA + an oxidized [NADPH-hemoprotein reductase] + H2O (EC 1.14.14.109; RXN-6683)
   enzyme: 3-hydroxyindolin-2-one monooxygenase [Zea mays], encoded by Bx4 (Q43250)
5. HBOA + oxygen + a reduced [NADPH-hemoprotein reductase] => DIBOA + an oxidized [NADPH-hemoprotein reductase] + H2O + H+ (EC 1.14.14.110; RXN-6684)
   enzyme: HBOA monooxygenase [Zea mays], encoded by Bx5 (P93703)
6. UDP-α-D-glucose + DIBOA => DIBOA-β-D-glucoside + UDP (EC 2.4.1.202; RXN-7021)
   enzyme: DIBOA 2-D-glucosyltransferase [Zea mays], encoded by Bx8 (Q8W2B7), Bx9 (B4G072)
   enzyme: DIBOA UDP-glucosyltransferase [Zea mays], encoded by Bx8 (Q8W2B7)

Genes (9): trpA, Bx1, Igl, Bx2, Bx3, Bx4, Bx5, Bx8, Bx9

Identifier: PWY-6949
Synonyms: DIBOA biosynthesis; DIBOA-Glc biosynthesis
Pathway class: Phytoalexin Biosynthesis
Part of: superpathway of benzoxazinoid glucosides biosynthesis
Linked pathways: DIMBOA-glucoside biosynthesis
Expected taxonomic range: Magnoliopsida
Expected taxonomic range: Magnoliopsida
